Cholane esters
==============

SwissLipids class SLM:000501276.
Parent class: Cholane derivatives
ChEBI: CHEBI:131736
Lipid structures in the class: 17